Relations of Homo sapiens COL19A1 in Comparative Toxicogenomics Database, through Pathway Commons

COL19A1 is affected by FR900359 [PMID 37730182]; aflatoxin B1 [PMID 27153756, 30157460]; benzo[a]pyrene [PMID 27901495, 30157460]; sunitinib [PMID 31533062]; valproic acid [PMID 29154799].